Pathway figure: Action mechanism of different fat deposition in yak and cattle-yak
Paper: Study on the differences of fat deposition in cattle-yak and yak based on transcriptomics and metabolomics. Lin Xiong, et al. Front Vet Sci. 2025 Nov 24;12(NA). PMC12683920, F5
Automatic matches of the figure's words to Homo sapiens gene names (unchecked): SCD, ACACA, LIPE, LEP, SLC2A4, CPT1C, DGAT2, INSIG1, VLDLR

Caption: The action mechanism of different fat deposition in yak and cattle-yak. The ellipse represented the key genes regulating fat deposition in two bovines. Green boxes represented the crucial signal pathways regulating fat deposition in two bovines. Blue boxes represented the crucial metabolic process affecting the fat deposition in two bovines
